Pathway figure: Signaling pathways linking CRP and mCRP to inflammation, BBB disruption, and neurodegeneration
Paper: Monomeric [CRP] and CRP-Controlled Stress and Pain Hypersensitization as Novel Predictors of Cognitive Disturbance and AD in Chronic Inflammatory Disease. Mark Slevin, et al. Int J Mol Sci. 2025 Dec;26(23). PMC12692357, F5

Caption: Signaling pathways linking CRP and mCRP to inflammation, BBB disruption, and neurodegeneration. This schematic illustrates how CRP and mCRP act as proinflammatory mediators through distinct but overlapping signaling cascades. Shear-induced mechanical stress promotes the dissociation of pentameric CRP (pCRP) into its monomeric form (mCRP), thereby linking vascular biomechanics with localized inflammatory signaling and endothelial activation. CRP activates CD32/CD64-mediated NF-κB-dependent proinflammatory signaling pathways, promoting systemic inflammation and tissue remodeling. Upon dissociation, mCRP exerts stronger pathogenic effects, including the inhibition of autophagy via mTOR signaling, the activation of TGF-β and, ultimately, SMAD-associated inflammation. mCRP also impairs endothelial homeostasis and contributes to blood-brain barrier (BBB) breakdown, partly through the downregulation of tight junction proteins such as claudin-5. The resulting BBB dysfunction facilitates neuroimmune activation, promotes amyloid-beta (Aβ) accumulation, and contributes to neurocognitive decline and Alzheimer’s disease (AD) pathology. The diagram highlights the central role of mCRP in linking chronic inflammation to neurodegenerative disease risk (down black arrow means decrease)
